Subunit: TRIP4
Organism: Homo sapiens

Complexes listed under this subunit:
- TRIP4 x2 [PDB; PDB:8yxx, PDB:8yxw, PDB:8yey]